Curated chemical-gene interactions, Comparative Toxicogenomics Database
Organism: Homo sapiens

Interactions in context:
- the compound inhibits the reaction [IYD protein results in increased metabolism of Monoiodotyrosine] (PMID 33352258)

Compound: Cetrimonium (MeSH D000077286)
